MNXR161880: Phospholipid: diacylglycerol acyltransferase (16:0/20:4(5Z,8Z,11Z,14Z)/16:0)

Reaction: 1,2-Diacyl-sn-glycerol(16:0/20:4(5Z,8Z,11Z,14Z)) (MNXM1091516) + Phosphatidylethanolamine(20:5(5Z,8Z,11Z,14Z,17Z)/16:0) (MNXM1093900) = 1-20:5(5Z,8Z,11Z,14Z,17Z)-2-lysophosphatidylethanolamine (MNXM1091657) + Triacylglycerol (16:0/20:4(5Z,8Z,11Z,14Z)/16:0) (MNXM1094179)
Not balanced or not checked.
Compounds:
- 1,2-Diacyl-sn-glycerol(16:0/20:4(5Z,8Z,11Z,14Z)) (MNXM1091516; biggM:12dgr160204n6)
- Phosphatidylethanolamine(20:5(5Z,8Z,11Z,14Z,17Z)/16:0) (MNXM1093900; biggM:pe205n3160)
- 1-20:5(5Z,8Z,11Z,14Z,17Z)-2-lysophosphatidylethanolamine (MNXM1091657; biggM:1agpe205)
- Triacylglycerol (16:0/20:4(5Z,8Z,11Z,14Z)/16:0) (MNXM1094179; biggM:tag160204n6160)

The same reaction in each source database:
- BiGG PLDAGAT_PALM_ARA_PALM_PE_14_c (Phospholipid: diacylglycerol acyltransferase (16:0/20:4(5Z,8Z,11Z,14Z)/16:0)): 1-20:5(5Z,8Z,11Z,14Z,17Z)-2-lysophosphatidylethanolamine + Triacylglycerol (16:0/20:4(5Z,8Z,11Z,14Z)/16:0) = 1,2-Diacyl-sn-glycerol(16:0/20:4(5Z,8Z,11Z,14Z)) + Phosphatidylethanolamine(20:5(5Z,8Z,11Z,14Z,17Z)/16:0)
